Relations of Homo sapiens HMGN2P7 in Comparative Toxicogenomics Database, through Pathway Commons

HMGN2P7 is affected by cadmium dichloride [PMID 26472689].